Olfr624 (MGI:MGI:3030458)
Organism: Mus musculus
Type: Gene Ontology causal activity model

Annotated activities:
- Or51v8 acts causally upstream of or within G protein-coupled receptor signaling pathway [sequence alignment: PMID 14611657]
- Or51v8 acts causally upstream of or within sensory perception of smell [sequence alignment: PMID 14611657]
- Or51v8 has olfactory receptor activity [sequence alignment: PMID 14611657]
Other statements:
- Or51v8 (located in membrane) [sequence alignment: PMID 14611657]